POLI (Homo sapiens): relations recorded in Comparative Toxicogenomics Database
Pathway Commons computed the links between genes from records about chemicals. Many just mean that two genes share a chemical or a treatment in the cited papers.

POLI has its expression controlled by NOG [PMID 27188386].
POLI is affected by (-)-epigallocatechin 3-gallate [PMID 22079256]; 2'-deoxyadenosine [PMID 26098310]; Resveratrol [PMID 19167446, 23557933]; Vitamin E [PMID 19244175]; aflatoxin M1 [PMID 30928695]; benzo[a]pyrene diol epoxide I [PMID 26238291]; caffeine [PMID 35688186]; copper(II) oxide [PMID 22077320]; copper(II) sulfate [PMID 19549813]; coumestrol [PMID 19167446]; dicrotophos [PMID 28302478]; diepoxybutane [PMID 26098310]; dorsomorphin [PMID 27188386]; doxorubicin [PMID 29803840]; genistein [PMID 22228119]; guanine [PMID 26010525]; methylmercury chloride [PMID 28001369]; methylparaben [PMID 31745603]; panobinostat [PMID 26272509, 27188386]; perfluorooctane-1-sulfonic acid [PMID 27153767]; phenylmercury acetate [PMID 26272509, 27188386]; potassium chromate [PMID 22079256]; sodium arsenite [PMID 34032870]; urethane [PMID 28818685]; valproic acid [PMID 23179753, 25979313].